EC 1.14.20.13: 6beta-hydroxyhyoscyamine epoxidase

Reaction catalysed:
- (6S)-6-hydroxyhyoscyamine + 2-oxoglutarate + O2 = scopolamine + succinate + CO2 + H2O + H(+)
Other names: hydroxyhyoscyamine dioxygenase
Comments:
- Formerly EC 1.14.11.14.
Class: Oxidoreductases (EC 1.-.-.-) > Acting on paired donors, with incorporation or reduction of molecular oxygen. The oxygen incorporated need not be derived from O2 (EC 1.14.-.-) > With 2-oxoglutarate as one donor, and the other dehydrogenated (EC 1.14.20.-)
Rhea reactions: (6S)-6-hydroxyhyoscyamine + 2-oxoglutarate + O2 = scopolamine + succinate + CO2 + H2O + H(+) (RHEA:12797)
Cofactors recorded on its proteins: Fe(2+) (2), L-ascorbate (2)
Pathways recorded on its proteins:
- Alkaloid biosynthesis; scopolamine biosynthesis (2)

Swiss-Prot proteins (2 in 2 organisms):
- Atropa belladonna (Belladonna) (Deadly nightshade): H6H (Q9XJ43)
- Hyoscyamus niger (Black henbane): H6H (P24397)
